Sulfoquinovose Degradation

ModelSEED biochemistry holds 9 reactions in this class.

Broader classes: Sugar Derivative Degradation; Secondary Metabolite Degradation; Degradation/Utilization/Assimilation

Pathways whose reactions all fall in this class (2):
- sulfoquinovose degradation I (4 reactions)
- sulfoquinovose degradation II (5 reactions)